Pathway figure: Transcriptomic Analysis of Fumarate Compounds Identifies Unique Effects of Isosorbide Di-(Methyl Fumarate) on NRF2, NF-kappaB and IRF1 Pathway Genes
Paper: Transcriptomic Analysis of Fumarate Compounds Identifies Unique Effects of Isosorbide Di-(Methyl Fumarate) on NRF2, NF-kappaB and IRF1 Pathway Genes. William R. Swindell, et al. Pharmaceuticals (Basel). 2022 Apr;15(4):461. PMC9026097, F9
Automatic matches of the figure's words to Homo sapiens gene names (unchecked): MAF, HMOX1, ICAM1, CXCL8, IRF1, IL6, CASP4

Caption: IDMF hypothesized mechanisms of therapeutic effect. IDMF activates NRF2-dependent signaling (red arrows) while inhibiting NF-κB activity and transcription of downstream genes (blue). IDMF triggers dissociation of NRF2 from KEAP1 to allow nuclear translocation of NRF2. Nuclear NRF2 dimerizes with musculoaponeurotic fibrosarcoma (Maf) and binds antioxidant response elements (ARE) to induce the transcription of target genes, such as HMOX1. The HMOX1 protein then acts as an enzyme to catalyze the formation of antioxidants such as bilirubin and biliverdin, while also inhibiting nitric oxide synthase (NOS). Together, these effects of HMOX1 reduce accumulation of reactive oxygen and reactive nitrogen species (ROS and RNS) to attenuate oxidative stress. The inhibition of NF-κB by IDMF prevents nuclear translocation and up-regulation of target genes such as ICAM1, CXCL8, IL6, and IRF1. Reduced expression of these targets leads to reduced inflammation via attenuation of ICAM1-dependent leukocyte adhesion, cytokine production with cytokine storm, and IRF1/CASP4-dependent inflammasome activation. Overall dampening of these inflammatory processes inhibits pyroptosis and, thus, limits progression of demyelination. See text for details. (Figure created with BioRender.com).
